Ubiquinone biosynthesis in Shewanella sp. (strain MR-7)

Class: Cofactor biosynthesis

Member: 4-hydroxybenzoate octaprenyltransferase, gene ubiA (Shewmr7_3557), UniProt Q0HQR8, EC 2.5.1.39
  all-trans-octaprenyl diphosphate + 4-hydroxybenzoate = 4-hydroxy-3-(all-trans-octaprenyl)benzoate + diphosphate [RHEA:27782]
  Cofactors: Mg(2+)
  Location: Cell inner membrane; Multi-pass membrane protein
  Function: Catalyzes the prenylation of para-hydroxybenzoate (PHB) with an all-trans polyprenyl group. Mediates the second step in the final reaction sequence of ubiquinone-8 (UQ-8) biosynthesis, which is the condensation of the polyisoprenoid side chain with PHB, generating the first membrane-bound Q intermediate 3-octaprenyl-4-hydroxybenzoate.
  Evidence for the pathway: by sequence model
Member: Probable chorismate pyruvate-lyase, gene ubiC (Shewmr7_0120), UniProt Q0I0H9, EC 4.1.3.40
  chorismate = 4-hydroxybenzoate + pyruvate [RHEA:16505]
  Location: Cytoplasm
  Evidence for the pathway: by sequence model
Member: 3-octaprenyl-4-hydroxybenzoate carboxy-lyase, gene ubiD (Shewmr7_3525), UniProt Q0HQV0, EC 4.1.1.98
  a 4-hydroxy-3-(all-trans-polyprenyl)benzoate + H(+) = a 2-(all-trans-polyprenyl)phenol + CO2 [RHEA:41680]
  Cofactors: prenylated FMN, Mn(2+)
  Location: Cell membrane; Peripheral membrane protein
  Evidence for the pathway: by sequence model
Member: Ubiquinone/menaquinone biosynthesis C-methyltransferase UbiE, gene ubiE (Shewmr7_0405), UniProt Q0HZP7, EC 2.1.1.163, 2.1.1.201
  a 2-demethylmenaquinol + S-adenosyl-L-methionine = a menaquinol + S-adenosyl-L-homocysteine + H(+) [RHEA:42640]
  a 2-methoxy-6-(all-trans-polyprenyl)benzene-1,4-diol + S-adenosyl-L-methionine = a 5-methoxy-2-methyl-3-(all-trans-polyprenyl)benzene-1,4-diol + S-adenosyl-L-homocysteine + H(+) [RHEA:28286]
  Function: Methyltransferase required for the conversion of demethylmenaquinol (DMKH2) to menaquinol (MKH2) and the conversion of 2-polyprenyl-6-methoxy-1,4-benzoquinol (DDMQH2) to 2-polyprenyl-3-methyl-6-methoxy-1,4-benzoquinol (DMQH2).
  Evidence for the pathway: by sequence model
Member: Ubiquinone biosynthesis O-methyltransferase, gene ubiG (Shewmr7_2060), UniProt Q0HV07, EC 2.1.1.222, 2.1.1.64
  a 3-demethylubiquinol + S-adenosyl-L-methionine = a ubiquinol + S-adenosyl-L-homocysteine + H(+) [RHEA:44380]
  a 3-(all-trans-polyprenyl)benzene-1,2-diol + S-adenosyl-L-methionine = a 2-methoxy-6-(all-trans-polyprenyl)phenol + S-adenosyl-L-homocysteine + H(+) [RHEA:31411]
  Evidence for the pathway: by sequence model
Regulator: Probable protein kinase UbiB, gene ubiB (Shewmr7_0403), UniProt Q0HZP9, EC 2.7.-.-
  Location: Cell inner membrane; Multi-pass membrane protein
  Function: Is probably a protein kinase regulator of UbiI activity which is involved in aerobic coenzyme Q (ubiquinone) biosynthesis.
